Organism: Homo sapiens

Subunits:
Methylosome subunit pICln (CLNS1A, UniProt P54105). The interaction with Sm proteins inhibits their assembly on U RNA and interferes with snRNP biogenesis. Inhibits the binding of survival motor neuron protein (SMN) to Sm proteins. May participate in cellular volume control by activation of a swelling-induced chloride conductance pathway
Probable ATP-dependent RNA helicase DDX20 (DDX20, UniProt Q9UHI6), EC 3.6.4.13. The SMN complex plays an essential role in spliceosomal snRNP assembly in the cytoplasm and is required for pre-mRNA splicing in the nucleus. It may also play a role in the metabolism of snoRNPs.
Gem-associated protein 4 (GEMIN4, UniProt P57678). The SMN complex plays a catalyst role in the assembly of small nuclear ribonucleoproteins (snRNPs), the building blocks of the spliceosome. Thereby, plays an important role in the splicing of cellular pre-mRNAs. Most spliceosomal snRNPs contain a common set of Sm proteins SNRPB, SNRPD1, SNRPD2, SNRPD3, SNRPE, SNRPF and SNRPG that assemble in a heptameric protein ring on the Sm site of the small nuclear RNA to form the core snRNP. In the cytosol, the Sm proteins SNRPD1, SNRPD2, SNRPE, SNRPF and SNRPG are trapped in an inactive 6S pICln-Sm complex by the chaperone CLNS1A that controls the assembly of the core snRNP. Dissociation by the SMN complex of CLNS1A from the trapped Sm proteins and their transfer to an SMN-Sm complex triggers the assembly of core snRNPs and their transport to the nucleus.
Protein arginine N-methyltransferase 5 (PRMT5, UniProt O14744), EC 2.1.1.-; 2.1.1.125. Arginine methyltransferase that can both catalyze the formation of omega-N monomethylarginine (MMA) and symmetrical dimethylarginine (sDMA), with a preference for the formation of MMA. Specifically mediates the symmetrical dimethylation of arginine residues in the small nuclear ribonucleoproteins Sm D1 (SNRPD1) and Sm D3 (SNRPD3); such methylation being required for the assembly and biogenesis of snRNP core particles. Methylates SUPT5H. Mono- and dimethylates arginine residues of myelin basic protein (MBP) in vitro. Plays a role in the assembly of snRNP core particles. May play a role in cytokine-activated transduction pathways. Negatively regulates cyclin E1 promoter activity and cellular proliferation. May regulate the SUPT5H transcriptional elongation properties. May be part of a pathway that is connected to a chloride current, possibly through cytoskeletal rearrangement. Methylates histone H2A and H4 'Arg-3' during germ cell development. Methylates histone H3 'Arg-8', which may repress transcription. Methylates the Piwi proteins (PIWIL1, PIWIL2 and PIWIL4), methylation of Piwi proteins being required for the interaction with Tudor domain-containing proteins and subsequent localization to the meiotic nuage. Methylates RPS10. Attenuates EGF signaling through the MAPK1/MAPK3 pathway acting at 2 levels. First, monomethylates EGFR; this enhances EGFR 'Tyr-1197' phosphorylation and PTPN6 recruitment, eventually leading to reduced SOS1 phosphorylation. Second, methylates RAF1 and probably BRAF, hence destabilizing these 2 signaling proteins and reducing their catalytic activity. Required for induction of E-selectin and VCAM-1, on the endothelial cells surface at sites of inflammation. Methylates HOXA9. Methylates and regulates SRGAP2 which is involved in cell migration and differentiation.
Gem-associated protein 2 (GEMIN2, UniProt O14893). The SMN complex plays a catalyst role in the assembly of small nuclear ribonucleoproteins (snRNPs), the building blocks of the spliceosome. Thereby, plays an important role in the splicing of cellular pre-mRNAs. Most spliceosomal snRNPs contain a common set of Sm proteins SNRPB, SNRPD1, SNRPD2, SNRPD3, SNRPE, SNRPF and SNRPG that assemble in a heptameric protein ring on the Sm site of the small nuclear RNA to form the core snRNP. In the cytosol, the Sm proteins SNRPD1, SNRPD2, SNRPE, SNRPF and SNRPG are trapped in an inactive 6S pICln-Sm complex by the chaperone CLNS1A that controls the assembly of the core snRNP. Dissociation by the SMN complex of CLNS1A from the trapped Sm proteins and their transfer to an SMN-Sm complex triggers the assembly of core snRNPs and their transport to the nucleus.
Survival motor neuron protein (SMN1, UniProt Q16637). The SMN complex plays a catalyst role in the assembly of small nuclear ribonucleoproteins (snRNPs), the building blocks of the spliceosome. Thereby, plays an important role in the splicing of cellular pre-mRNAs. Most spliceosomal snRNPs contain a common set of Sm proteins SNRPB, SNRPD1, SNRPD2, SNRPD3, SNRPE, SNRPF and SNRPG that assemble in a heptameric protein ring on the Sm site of the small nuclear RNA to form the core snRNP. In the cytosol, the Sm proteins SNRPD1, SNRPD2, SNRPE, SNRPF and SNRPG are trapped in an inactive 6S pICln-Sm complex by the chaperone CLNS1A that controls the assembly of the core snRNP. Dissociation by the SMN complex of CLNS1A from the trapped Sm proteins and their transfer to an SMN-Sm complex triggers the assembly of core snRNPs and their transport to the nucleus. Ensures the correct splicing of U12 intron-containing genes that may be important for normal motor and proprioceptive neurons development. May also play a role in the metabolism of small nucleolar ribonucleoprotein (snoRNPs).
Small nuclear ribonucleoprotein-associated proteins B and B' (SNRPB, UniProt P14678). Core component of the spliceosomal U1, U2, U4 and U5 small nuclear ribonucleoproteins (snRNPs), the building blocks of the spliceosome. Thereby, plays an important role in the splicing of cellular pre-mRNAs. Most spliceosomal snRNPs contain a common set of Sm proteins SNRPB, SNRPD1, SNRPD2, SNRPD3, SNRPE, SNRPF and SNRPG that assemble in an heptameric protein ring on the Sm site of the small nuclear RNA to form the core snRNP. As part of the U7 snRNP it is involved in histone 3'-end processing.

Enzyme or complex: Anti-Sm protein complex